3alpha,7alpha,12alpha-Trihydroxy-5beta-cholestan-26-al (cpd00955) in ModelSEED biochemistry

formula C27H46O4, charge 0, mass 434.0; SMILES C[C@H](CCC[C@@H](C)C=O)[C@H]1CC[C@H]2[C@@H]3[C@H](O)C[C@@H]4C[C@H](O)CC[C@]4(C)[C@H]3C[C@H](O)[C@]12C; InChIKey USFJGINJGUIFSY-IUFSEJPUSA-N

Synonyms: (25R)-3alpha,7alpha,12alpha-trihydroxy-5beta-cholestan-26-al; 3-alpha,7-alpha,12-alpha-trihydroxy-5-beta-cholestan-26-al

KEGG C01301; MetaCyc 3-ALPHA7-ALPHA12-ALPHA-TRIHYDROX; ChEBI 48940; BiGG thcholst

Formed in:
- NAD + 5beta-Cholestane-3alpha,7alpha,12alpha,26-tetrol <=> NADH + H+ + 3alpha,7alpha,12alpha-Trihydroxy-5beta-cholestan-26-al (rxn02506, EC 1.1.1.161)
- 5beta-Cholestane-3alpha,7alpha,12alpha,26-tetrol => 2 H+ + 3alpha,7alpha,12alpha-Trihydroxy-5beta-cholestan-26-al (rxn15778, EC 1.14.13.15)
- O2 + 2 H+ + 5beta-Cholestane-3alpha,7alpha,12alpha,26-tetrol + 2 Reduced-adrenal-ferredoxins <=> 2 H2O + 3alpha,7alpha,12alpha-Trihydroxy-5beta-cholestan-26-al + 2 Oxidized-adrenal-ferredoxins (rxn41756)
- O2 + 2 H+ + 5beta-Cholestane-3alpha,7alpha,12alpha,26-tetrol + 2 Reduced adrenodoxin <=> 2 H2O + 3alpha,7alpha,12alpha-Trihydroxy-5beta-cholestan-26-al + 2 Oxidized adrenodoxin (rxn51129)
Consumed in:
- H2O + NAD + 3alpha,7alpha,12alpha-Trihydroxy-5beta-cholestan-26-al => NADH + 2 H+ + 3alpha,7alpha,12alpha-Trihydroxy-5beta-cholestanate (rxn02505, EC 1.2.1.40)
- NADPH + O2 + 3alpha,7alpha,12alpha-Trihydroxy-5beta-cholestan-26-al => H2O + NADP + 3alpha,7alpha,12alpha-Trihydroxy-5beta-cholestanate (rxn14149, EC 1.14.13.15)
- O2 + H+ + 3alpha,7alpha,12alpha-Trihydroxy-5beta-cholestan-26-al + 2 Reduced-adrenal-ferredoxins <=> H2O + 3alpha,7alpha,12alpha-Trihydroxy-5beta-cholestanate + 2 Oxidized-adrenal-ferredoxins (rxn45168)
- O2 + H+ + 3alpha,7alpha,12alpha-Trihydroxy-5beta-cholestan-26-al + 2 Reduced adrenodoxin <=> H2O + 3alpha,7alpha,12alpha-Trihydroxy-5beta-cholestanate + 2 Oxidized adrenodoxin (rxn50291)